Type: microRNA
Organism: Homo sapiens

Targets:
- [this microRNA] destabilizes ADAM12 by post transcriptional regulation. PMID 39742357

Regulator: miRNA30b
Identifier: URS00002152A8_9606